Set1-Ash2 HMT complex
Type: complex
Organism: Homo sapiens
Identifier: SIGNOR-C352
Members: SETD1A, WDR5, ASH2L

Targets:
1. Set1-Ash2 HMT complex (complex) is a component of MLL/SET subcomplex (complex). PMID 24680668
2. Set1-Ash2 HMT complex (complex) down-regulates the activity of H3-3A by methylation at Lys5. PMID 12670868
3. Set1-Ash2 HMT complex (complex) down-regulates the activity of H3-4 by methylation at Lys5. PMID 12670868
4. Set1-Ash2 HMT complex (complex) down-regulates the activity of H3C1 by methylation at Lys5. PMID 12670868
5. Set1-Ash2 HMT complex (complex) down-regulates the activity of Histone H3 (protein family) by methylation. PMID 12670868